SynGO synapse annotation of Mark2
Organism: Mus musculus
Type: Gene Ontology causal activity model
Rationale: From Results section: "Closer inspection revealed PAR1b distribution in dendritic shafts and concentration in dendritic spines, which contained the postsynaptic marker PSD95 (Fig. 1D, arrows). These subcellular PAR1b signals were also confirmed by PAR1b monoclonal antibody (data not shown). These results revealed PAR1b expression in dendritic shafts and spines.". Experimental description: From M&M section: "Primary hippocampal neuronal cultures were established from ICR mouse embryonic hippocampal tissue (embryonic day 16) of either sex."
Gene products: Mark2

Annotated activities:
1. activity of Mark2 [PMID 21865452]
   occurs in: postsynapse (part of glutamatergic synapse (part of hippocampal formation)) [PMID 21865452]